MNXR163051: Metabolism (Formation/Degradation) of TrpGlnGln

Reaction: Trp-Gln-Gln (MNXM1127185) + 2 H2O (WATER) = 2 L-glutamine (MNXM37) + L-tryptophan (MNXM741553)
Mass and charge balanced.
Compounds:
- Trp-Gln-Gln (MNXM1127185; chebi:164604), C21H28N6O6, charge 0, SMILES NC(=O)CC[C@H](NC(=O)[C@H](CCC(N)=O)NC(=O)[C@@H](N)CC1=CNC2=C1C=CC=C2)C(=O)O
- H2O (WATER; mnx:WATER), H2O, charge 0, SMILES [H]O[H]
- L-glutamine (MNXM37; chebi:58359), C5H10N2O3, charge 0, SMILES NC(=O)CC[C@H]([NH3+])C(=O)[O-]
- L-tryptophan (MNXM741553; chebi:57912), C11H12N2O2, charge 0, SMILES [NH3+][C@@H](CC1=CNC2=C1C=CC=C2)C(=O)[O-]

The same reaction in each source database:
- BiGG TRPGLNGLNr (Metabolism (Formation/Degradation) of TrpGlnGln): 2 L-Glutamine + L-Tryptophan = 2 H2O H2O + Tryptophanyl-Glutaminyl-Glutamine
- VMH TRPGLNGLNr: 2 Water + Tryptophanyl-Glutaminyl-Glutamine => 2 L-glutamine + L-tryptophan
